1,2,4-Trichlorobenzene (an/aerobic): biotransformation pathway (enviPath, EAWAG-BBD)

1,2,4-Trichlorobenzene (1,2,4-TCB) is a colorless liquid with pleasant odor. Its solubility in water is moderate. 1,2,4-TCB has various uses in industry such as a carrier to apply dyes to polyester materials, a heat transfer medium, a degreaser and a lubricant. It also functions as a termite pesticide and an aquatic herbicide. About 93% of 1,2,4-TCB entering the environment through industrial discharges eventually evaporates into atmosphere, about 2.6% and 2.4% leave in terrestrial soil and aquatic sediments respectively, the rest end up in water. 1,2,4-TCB has been found to bioaccumulate in fish tissues. It has high acute toxicity to plants and aquatic life, its chronic toxic effects to aquatic life are also high. The complete microbial mineralization of 1,2,4-TCB as a sole carbon and energy source under aerobic conditions has been observed. The proposed pathway shows that at first 1,2,4-TCB is biodegraded to the corresponding chlorinated catechol by means of dioxygenase and dehydrogenase system, and then channeled into the tricarboxylic acid pathway through ortho cleavage ([http://www.ncbi.nlm.nih.gov/pubmed/1987135|van der Meer et al., 1991]). Under anaerobic conditions, some methanogenic microbial consortia are capable of reductively dechlorinating 1,2,4-TCB to chlorobenzene via 1,4-dichlorobenzene (Middeldorp PJM, De Wolf J, Zehnder AJB, Schraa G Applied and Environmental Microbiology (1997) 63: 1225-1229). The aerobic 1,4-Dichlorobenzene Pathway is documented elsewhere in the UMBBD.

Transformation steps:
1. 1,2,4-Trichlorobenzene (C1=C(C=C(C(=C1)Cl)Cl)Cl) => 1,4-Dichlorobenzene (C1=C(C=CC(=C1)Cl)Cl); rule bt0029-3674 SMIRKS [#6:1]-[#17,#35,#53]>>[#6:1][H]
2. 1,2,4-Trichlorobenzene (C1=C(C=C(C(=C1)Cl)Cl)Cl) => 3,4,6-Trichloro-cis-1,2-dihydroxycyclohexa-3,5-diene (C1=C([C@H]([C@H](C(=C1Cl)Cl)O)O)Cl)
3. 1,4-Dichlorobenzene (C1=C(C=CC(=C1)Cl)Cl) => Chlorobenzene (C1=CC=C(C=C1)Cl); rule bt0029-3674 SMIRKS [#6:1]-[#17,#35,#53]>>[#6:1][H]
4. 3,4,6-Trichloro-cis-1,2-dihydroxycyclohexa-3,5-diene (C1=C([C@H]([C@H](C(=C1Cl)Cl)O)O)Cl) => 3,4,6-Trichlorocatechol (C1=C(C(=C(C(=C1Cl)Cl)O)O)Cl); rule bt0255-2690.4 SMIRKS [#6:9]:[#6:10]@-[C:6]([H])([#8:2][H:11])[C:5]([H])(@-[#6:7]:[#6:8])[#8:1][H:12]>>[H:12][#8:1]-[#6:5](-[#6:7]:[#6:8])=[#6:6](-[#8:2][H:11])-[#6:10]:[#6:9]
5. 3,4,6-Trichlorocatechol (C1=C(C(=C(C(=C1Cl)Cl)O)O)Cl) => 2,3,5-Trichloro-cis,cis-muconate (C(=C(/C(=O)[O-])\Cl)/C(=C(\C(=O)[O-])/Cl)/Cl)
6. 2,3,5-Trichloro-cis,cis-muconate (C(=C(/C(=O)[O-])\Cl)/C(=C(\C(=O)[O-])/Cl)/Cl) => 2,5-Dichloro-carboxymethylenebut-2-en-4-olide (C/1=C(C(=O)O\C1=C(\C(=O)[O-])/Cl)Cl)
7. 2,5-Dichloro-carboxymethylenebut-2-en-4-olide (C/1=C(C(=O)O\C1=C(\C(=O)[O-])/Cl)Cl) => 2,5-Dichloro-4-oxohex-2-enedioate (C(=C(/C(=O)[O-])\Cl)/C(=O)C(C(=O)[O-])Cl)
8. 2,5-Dichloro-4-oxohex-2-enedioate (C(=C(/C(=O)[O-])\Cl)/C(=O)C(C(=O)[O-])Cl) => 2-Chloro-3-oxoadipate (C(CC(=O)[O-])C(=O)C(C(=O)[O-])Cl)
9. 2-Chloro-3-oxoadipate (C(CC(=O)[O-])C(=O)C(C(=O)[O-])Cl) => Succinate (C(CC(=O)[O-])C(=O)[O-])